Organism: Mus musculus
Source: miRTarBase
Content: experimentally tested microRNA to target interactions; genes are those of the organism named

Weak evidence from HITS-CLIP聽, PMID 24038734 (1):
Wars1

microRNA: hsa-miR-3135a
